Subunit: PBX1
Organism: Homo sapiens

Complexes listed under this subunit:
1. HOXB1, PBX1 [PDB; PDB:1b72]